Relations of Homo sapiens ENTPD3-AS1 in Comparative Toxicogenomics Database, through Pathway Commons
Pathway Commons computed the links between genes from records about chemicals. Many just mean that two genes share a chemical or a treatment in the cited papers.

ENTPD3-AS1 has its expression controlled by NOG [PMID 27188386].
ENTPD3-AS1 is affected by N,N-diethyl-m-toluamide [PMID 28991164]; acrylamide [PMID 32763439]; dorsomorphin [PMID 27188386]; fipronil [PMID 28991164]; methotrexate [PMID 24449571]; valproic acid [PMID 26272509, 27188386].